Relations of Homo sapiens LAMC2 in Comparative Toxicogenomics Database, through Pathway Commons
Gene-to-gene relations here were derived automatically, often by joining two papers through a shared chemical. They need not mean that one gene acts on the other.

LAMC2 has its expression controlled by ARNT [PMID 30381462]; HIF1A [PMID 30381462]; INS [PMID 28628672]; NOG [PMID 27188386]; SMARCA2 [PMID 30381462]; SMARCA4 [PMID 30381462]; TGFB1 [PMID 30165855]; TP53 [PMID 30381462].
LAMC2 is affected by (E)-roxithromycin [PMID 14687228]; 1,10-phenanthroline [PMID 18095945]; 17beta-estradiol [PMID 15289156, 19484750, 19619570, 20660070, 30165855, 31614463]; 2,3,7,8-tetrachlorodibenzodioxine [PMID 17586704, 19619570, 21570461, 22298810, 22574217, 33387578]; 2-palmitoylglycerol [PMID 37199045]; 3-isobutyl-1-methyl-7H-xanthine [PMID 28628672]; 7,12-dimethyltetraphene [PMID 21527772]; BKM120 [PMID 36139627]; CGP 52608 [PMID 28238834]; Copper [PMID 20971185, 30911355]; Lactic Acid [PMID 30851411]; N(alpha)-methyl-L-tryptophan [PMID 31054353]; N-Nitrosopyrrolidine [PMID 32234424]; N-nitrosodiethylamine [PMID 21527772]; actinomycin D [PMID 21527772]; aflatoxin B1 [PMID 21527772, 22100608, 23630614, 25378103, 33354967]; aldehyde [PMID 25014914]; all-trans-retinoic acid [PMID 17138961]; benzo[a]pyrene [PMID 22610609, 27901495, 32234424]; bis(2-chloroethyl) sulfide [PMID 9302645, 9504665, 18095945, 18300329]; bis(2-ethylhexyl) phthalate [PMID 27405655, 31163220]; bisphenol A [PMID 28628672, 30816183, 31601247, 32528016, 34947998, 36232920]; butan-1-ol [PMID 29432896]; butanal [PMID 26079696]; cadmium atom [PMID 35301059].
LAMC2 is affected by cannabidiol [PMID 36519830]; chelator [PMID 30911355]; chloropicrin [PMID 26352163]; cisplatin [PMID 27392435]; cobalt dichloride; cyclophosphamide [PMID 21527772]; cyclosporin A [PMID 21865292, 22147139]; deguelin [PMID 33512557]; dexamethasone [PMID 28628672]; dioxygen [PMID 30381462]; dorsomorphin [PMID 27188386]; ethylparaben [PMID 37690743]; formaldehyde [PMID 27664576]; fulvestrant [PMID 31601247]; hydrogen peroxide [PMID 20044591]; indometacin [PMID 28628672]; ivermectin [PMID 32959892]; lysophosphatidic acid [PMID 15541073]; lysophosphatidylcholine [PMID 15541073]; mechlorethamine [PMID 9504665, 18095945]; mercury dibromide [PMID 26272509, 27188386]; mifepristone [PMID 17584828]; mono(2-ethylhexyl) phthalate [PMID 36695872]; nickel sulfate [PMID 22714537]; palbociclib [PMID 22869556].
LAMC2 is affected by panobinostat [PMID 26272509, 27188386]; pentanal [PMID 26079696]; perfluorooctanoic acid [PMID 37738295]; phenylmercury acetate [PMID 26272509, 27188386]; picoxystrobin [PMID 33512557]; potassium chromate [PMID 22714537]; progesterone [PMID 20660070]; propanal [PMID 26079696]; silicon dioxide [PMID 25351596, 25895662]; silver molecular entity [PMID 29703973]; sotorasib [PMID 36139627]; sphingosine 1-phosphate [PMID 15541073]; sunitinib [PMID 31533062]; tert-butyl hydroperoxide [PMID 15003993, 15336504]; trametinib [PMID 36139627]; trichostatin A [PMID 24935251, 26272509, 27188386]; valproic acid [PMID 23179753, 26272509, 27188386, 28001369, 29154799]; zoledronic acid [PMID 24714768].
LAMC2 is in a complex with LAMA3 [PMID 14681455, 17453709]; LAMB3 [PMID 14681455, 17453709]; RORA.